H2AX (H2A histone family, member X)
Signalling relations curated in SPIKE. Organism: Homo sapiens.

Member of: H2A (family); Gamma H2AX - MDC1 (complex)
Upstream: ATM regulates (effect not stated) H2AX by phosphorylation [Matsuoka 2007, PMID 17525332]
Upstream: DSB activates (+) H2AX by transcription regulation [Kampinga 2005, PMID 16288057]
Upstream: DDB1-CUL4A activates (+) H2AX by ubiquitination [Lovejoy 2006, PMID 16940174]
Upstream: MIR24-1 inhibits (-) H2AX by mrna stability [ 0, PMID 19377482] [Wan 2011, PMID 21741842]
Upstream: MIR24-2 inhibits (-) H2AX by mrna stability [Wan 2011, PMID 21741842] [ 0, PMID 19377482]
Upstream: PP4 inhibits (-) H2AX by dephosphorylation [Nakada 2008, PMID 18758438]
Upstream: DNA-PK activates (+) H2AX by phosphorylation [An 2010, PMID 20205745] [Stiff 2004, PMID 15059890]
Upstream: ATM activates (+) H2AX by phosphorylation [Stucki 2006, PMID 16531125] [Branzei 2008, PMID 18285803]
Upstream: PPM1D inhibits (-) H2AX by dephosphorylation [Macurek 2010, PMID 20101220] [Cha 2010, PMID 20460517]
Upstream: PP2A activates (+) H2AX by dephosphorylation [Chowdhury 2005, PMID 16310392]
Upstream: NuA4 activates (+) H2AX by acetylation [Squatrito 2006, PMID 16904321]
Upstream: FACT complex activates (+) H2AX [Heo 2008, PMID 18406329]
Upstream: EP300 activates (+) H2AX by acetylation [Jiang 2010, PMID 20488183]
Upstream: Ubc13-Rnf8 activates (+) H2AX by ubiquitination [Harper 2007, PMID 18082599]
Upstream: RNF168 activates (+) H2AX by ubiquitination [van Attikum 2009, PMID 19342239]
Upstream: BAZ1B activates (+) H2AX by phosphorylation. Tyr 142 [Xiao 2008, PMID 19092802] [Barnett 2011, PMID 21326359]
Upstream: PRKDC regulates (effect not stated) H2AX by phosphorylation [Shrivastav 2008, PMID 18157161]
Upstream: PP4-(III) inhibits (-) H2AX by dephosphorylation [Chowdhury 2008, PMID 18614045]
Upstream: HTATIP-UBE2N activates (+) H2AX by acetylation [Ikura 2007, PMID 17709392]
Upstream: UBE2N activates (+) H2AX by ubiquitination [Ikura 2007, PMID 17709392]
Upstream: EYA2 activates (+) H2AX by dephosphorylation [Krishnan 2009, PMID 19351884] [Cook 2009, PMID 19234442]
Upstream: EYA3 activates (+) H2AX by dephosphorylation [Krishnan 2009, PMID 19351884] [Cook 2009, PMID 19234442]
Upstream: ATR activates (+) H2AX by phosphorylation [Yang 2003, PMID 12919958]
Downstream: H2AX activates (+) MDC1 by physical interaction [Lou 2006, PMID 16427009]
Downstream: H2AX activates (+) TP53BP1 by physical interaction [Ward 2003, PMID 12697768]
Downstream: H2AX activates (+) KAT2A by mrna stability [Lee 2010, PMID 20224553]
Downstream: H2AX activates (+) MCPH1 by physical interaction [Jeffers 2008, PMID 17599047]
Interacts with: NACA (IP) [PMID 20000738]; NBN (Y2H) [PMID 17145710]; ALDOA (IP) [PMID 20000738]; P3H1 (IP) [PMID 20000738]; CALR (IP) [PMID 20000738]; S100A4 (IP) [PMID 20000738]; P4HB (IP) [PMID 20000738]; RPS10 (IP) [PMID 20000738]; RPN2 (IP) [PMID 20000738]; RPLP2 (IP) [PMID 20000738]; RPS27A [PMID 18001824]; PSMB4 (IP) [PMID 20000738]; PSMB3 (IP) [PMID 20000738]; AIFM1 (IP) [PMID 20000738]; MAPK8 [PMID 19234442]; PRKCSH (IP) [PMID 20000738]; FKBP10 (IP) [PMID 20000738]; PPIA (IP) [PMID 20000738]; POFUT1 (IP) [PMID 20000738]; MRE11 (Y2H) [PMID 12419185, 17145710]; CPS1 (IP) [PMID 20000738]; ANXA6 (IP) [PMID 20000738]; EIF2S2 (IP) [PMID 20000738]; GLB1 (IP) [PMID 20000738]; XRCC1 [PMID 19851285]
Interacts with: WRN [PMID 15733840]; PLOD1 (IP) [PMID 20000738]; PKM (IP) [PMID 20000738]; CALM2 (IP) [PMID 20000738]; YWHAB (IP) [PMID 20000738]; ANXA2P2 (IP) [PMID 20000738]; YWHAE (IP) [PMID 20000738]; YWHAZ (IP) [PMID 20000738]; ERO1A (IP) [PMID 20000738]; MSI2 (IP) [PMID 20000738]; GANAB (IP) [PMID 20000738]; VPS35 (IP) [PMID 20000738]; TDP1 [PMID 19851285]; UIMC1 [PMID 18001824]; ANXA4 (IP) [PMID 20000738]; H4C14 (IP) [PMID 20000738]; ABHD10 (IP) [PMID 20000738]; EIF4A1 (IP) [PMID 20000738]; PARP1 (IP) [PMID 20000738]; ERP29 (IP) [PMID 20000738]; SLC25A6 (IP) [PMID 20000738]; ALG9 (IP) [PMID 16189514]; P4HA2 (IP) [PMID 20000738]; RNF8 [PMID 18001824]; CMBL (IP) [PMID 20000738]
Interacts with: PABPC1 (IP) [PMID 20000738]; EEF1B2 (IP) [PMID 20000738]; HIBCH (IP) [PMID 20000738]; PGK1 (IP) [PMID 20000738]; PCBP2 (IP) [PMID 20000738]; HEXA (IP) [PMID 20000738]; HSD17B10 (IP) [PMID 20000738]; MDC1 [PMID 12607005]; ALYREF (IP) [PMID 20000738]; PRDX6 (IP) [PMID 20000738]; HSPA1A (IP) [PMID 20000738]; HSPA1L (IP) [PMID 20000738]; HSPA9 (IP) [PMID 20000738]; CFL1 (IP) [PMID 20000738]; HSP90AA1 (IP) [PMID 20000738]; HNRNPH3 (IP) [PMID 20000738]; HNRNPA1 (IP) [PMID 20000738]; HNRNPA2B1 (IP) [PMID 20000738]; HNRNPAB (IP) [PMID 20000738]; HNRNPC (IP) [PMID 20000738]; HNRNPD (IP) [PMID 20000738]; TP53BP1 (Y2H) [PMID 12697768, 17024177, 17145710]; HSP90B1 (IP) [PMID 20000738]; TKT (IP) [PMID 20000738]; NAXE (IP) [PMID 20000738]
Interacts with: ANXA5 (IP) [PMID 20000738]; ELAVL1 (IP) [PMID 20000738]; SSBP1 (IP) [PMID 20000738]; PEF1 (IP) [PMID 20000738]; RMDN1 (IP) [PMID 20000738]; MATR3 (IP) [PMID 20000738]; SUPT5H (Y2H) [PMID 16169070, 17145710]; SOD2 (IP) [PMID 20000738]; TMX1 (IP) [PMID 20000738]; BTF3 (IP) [PMID 20000738]; TXNDC12 (IP) [PMID 20000738]; RAB11B (IP) [PMID 20000738]; ENO1 (IP) [PMID 20000738]; PTGES2 (IP) [PMID 20000738]; CLU (IP) [PMID 20000738]; HNRNPR (IP) [PMID 20000738]; PDCD6 (IP) [PMID 20000738]; CFAP45 (IP) [PMID 20000738]; CTSD (IP) [PMID 20000738]; HNRNPDL (IP) [PMID 20000738]; DNA repair [PMID 19265496]; VAT1 (IP) [PMID 20000738]; HYOU1 (IP) [PMID 20000738]; PRDX4 (IP) [PMID 20000738]; ANXA2 (IP) [PMID 20000738]
Interacts with: TOR1A (IP) [PMID 20000738]; ATM [PMID 16858402]; NHEJ1 [PMID 18064046]; PRDX3 (IP) [PMID 20000738]; SPSB1 [PMID 18449195]; CCT5 (IP) [PMID 20000738]; TOR1B (IP) [PMID 20000738]; SUMF2 (IP) [PMID 20000738]; LMNA (IP) [PMID 20000738]; PDIA6 (IP) [PMID 20000738]; TRAP1 (IP) [PMID 20000738]; BRCA1 (Y2H) [PMID 12419185, 17145710]; LDHB (IP) [PMID 20000738]; LGALS3BP (IP) [PMID 20000738]; SYNCRIP (IP) [PMID 20000738]; NLRP2 [PMID 12419185, 15733840]; PDIA4 (IP) [PMID 20000738]